Ligand: relaxin
Type: peptide

Targets:
1. RXFP1 [RXFP1] (agonist, full agonist; pKd 9.4; human; PMID 15649866)
2. RXFP2 [RXFP2] (agonist, full agonist; pKi 7.8; human; PMID 15649866)